Chromomycin biosynthetic gene cluster (DoBISCUIT) (part 1 of 2)

Organism: Streptomyces griseus; strain ATCC 13273 (=NBRC 3746)

Genes, in cluster order
- cmmY (Chro_00010, AJ578458 784-8, -): putative cyclase. 2nd and 3rd ring; 3.4 other modification
- cmmTI (Chro_00020, AJ578458 1583-825, -): putative oxidoreductase. 5.1 general function
  PMID 15112992: Biosynthesis of the antitumor chromomycin A3 in Streptomyces griseus: analysis of the gene cluster and rational design of novel chromomycin analogs. (Chem Biol. , 2004) Curator's comment: aureolic acid type antitumor drug chromomycin A3の生合成gene clusterの同定論文。 CmmTI : Ketoreductase 配列解析から機能推定。 chromomycin生合成において割り当てられる役割なし。 MtmTI に似ている。mithramycin生合成におけるその機能ははっきりと確立されていないが、MtmXと共に環化に関係することが提唱されている。 Related Reference ACC P95727 PmId PMID 1597409: Purification and characterization of a novel enoyl coenzyme A reductase from Streptomyces collinus. (J Bacteriol. , 1992) PMID 8955309: Cloning and characterization of the gene encoding 1-cyclohexenylcarbonyl coenzyme A reductase from Streptomyces collinus. (J Bacteriol. , 1996) PMID 10973220: Identification of a cyclohexylcarbonyl CoA biosynthetic gene cluster and application in the production of doramectin. (Nat Biotechnol. , 2000) Curator's comment: Blast 46th, id35%, 3e-27 Streptomyces collinus_chcA 1-cyclohexenylcarbonyl CoA reductase --- [PMID: 1597409](1992) 酵素を分離して活性測定。 --- [PMID: 8955309](1996) E.coliで異種性発現したS. collinus chcAを分離して活性測定。 vitroでcyclohexanecarboxylic acidの形成に関与する3つの還元ステップを触媒する。 S. collinus chcA deletion mutantは、ChcA activityと、cyclohexanecarboxylic acid または ansatrieninを合成する能力を失った。 --- [PMID: 10973220](2000) abstract S. collinusのansatrienin生合成gene clusterにおける5つのputative CHC-CoA生合成遺伝子を同定。
- cmmS (Chro_00030, AJ578458 1836-1585, -): polyketide synthase acyl carrier protein subunit. type II PKS; 1.1 PKS
  domain order (lower case is inactive): ACP
  PMID 15112992: Biosynthesis of the antitumor chromomycin A3 in Streptomyces griseus: analysis of the gene cluster and rational design of novel chromomycin analogs. (Chem Biol. , 2004) Curator's comment: aureolic acid type antitumor drug chromomycin A3の生合成gene clusterの同定論文。 CmmS: ACP 配列解析から機能推定。 minimal PKSのACP subunitであると提唱されている。 KS, CLFから8kbp以上離れた下流にある。 Related Reference ACC Q56165 NITE Jado_00100 PmId PMID 7881555: Cloning and characterization of polyketide synthase genes for jadomycin B biosynthesis in Streptomyces venezuelae ISP5230. (Microbiology. , 1994) PMID 9224566: Iterative type II polyketide synthases, cyclases and ketoreductases exhibit context-dependent behavior in the biosynthesis of linear and angular decapolyketides. (Chem Biol. , 1997) Curator's comment: Blast 5th, id55%, 1e-16 Streptomyces venezuelae_acp(jadC) Acyl carrier protein -- [PMID:7881555](1994) ORF3(=JadC)は配列解析からtype II PKSのACPであると提唱されている。 ORF2-ORF4領域を含んだplasmidの染色体DNAへの組み込みは、jadomycin B産生を激しく抑制したが、成長や胞子色素沈着には影響なし。 -- [PMID: 9224566](1997) minimal PKS + KR + CYCをjadomycin, daunorubicin, tetracenomycinのgenesで構成し、そのplasmid発現株での産物を解析。 jadCもACPとして使用されている。
- cmmV (Chro_00040, AJ578458 2050-3432, +): putative NDP-hexose 2,3-dehydratase. D-olivose D-oliose L-chromose; 2.3 modification addition of sugar moiety
  PMID 15112992: Biosynthesis of the antitumor chromomycin A3 in Streptomyces griseus: analysis of the gene cluster and rational design of novel chromomycin analogs. (Chem Biol. , 2004) Curator's comment: aureolic acid type antitumor drug chromomycin A3の生合成gene clusterの同定論文。 CmmV: NDP-2,3-dehydratase 配列解析から機能推定。抗生物質生合成におけるC-2 deoxygenation stepに関連したdTDP-2,3-glucose dehydrataseにとても似ている。 すべてのchromomycin deoxysugars生合成において、CmmWによる3-reductionと共に働き、C-2 deoxygenationすると提唱されている。 Related Reference ACC Q9ALN6 NITE Spino_00070 PmId PMID 18345667: In vitro characterization of the enzymes involved in TDP-D-forosamine biosynthesis in the spinosyn pathway of Saccharopolyspora spinosa. (J Am Chem Soc. , 2008) Curator's comment: Blast 28th, id48%, 1e-108 Saccharopolyspora spinosa_spnO Probable NDP-hexose-2,3-dehydratase Forosamine合成の初期段階で NDP-4-keto-6-deoxy-glucoseの2,3位の脱水反応を行う。 dTDP-4-keto-6-deoxy-D-glucose 2,3-dehydratase_SpnO dTDP-D-glucose, RfbB(dTDP-D-glucose→dTDP-4-keto-6-deoxy-D-glucose), and either NADH or NADPHと一緒にSpnO and SpnNをインキュベートし、NAD(P)Hの消費量をフォローしてtandem reactionを測定。SpnO or SpnNのどちらかを欠いた場合、消費が見られなかった。 dTDP-3,4-diketo-2,6-dideoxy-D-glucoseは不安定で急速にdTDP and maltolに分解してしまうため、SpnOのみの触媒効率は定量できていない。 -- SpnN はdTDP-3,4-diketo-2,6-dideoxy-D-glucose 3-ketoreductaseであることが他で報告されている。
- cmmW (Chro_00050, AJ578458 3417-4427, +): putative NDP-hexose C-3 ketoreductase. D-olivose D-oliose L-chromose; 2.3 modification addition of sugar moiety
  PMID 15112992: Biosynthesis of the antitumor chromomycin A3 in Streptomyces griseus: analysis of the gene cluster and rational design of novel chromomycin analogs. (Chem Biol. , 2004) Curator's comment: aureolic acid type antitumor drug chromomycin A3の生合成gene clusterの同定論文。 CmmW: NDP-3-ketoreductase 配列解析から機能推定。CmmWは、granaticinのD-olivose生合成においてequatorialなC-3 OH基を与える3-ketoreductaseに似ている。 すべてのchromomycin deoxysugars生合成において、CmmVによる2,3-dehydrationと共に働いてC-2 deoxygenationし、NDP-4-keto-2,6-dideoxy-D-glucoseをもたらすと提唱されている。 Related Reference ACC Q9ALN5 NITE Spino_00080 PmId PMID 18345667: In vitro characterization of the enzymes involved in TDP-D-forosamine biosynthesis in the spinosyn pathway of Saccharopolyspora spinosa. (J Am Chem Soc. , 2008) Curator's comment: Blast 14th, id49%, 5e-75 Saccharopolyspora spinosa_spnN Probable NDP-hexose-3-ketoreductase Forosamine合成過程で、3位のケト基の還元に関与する。 --- NAD(P)H-dependent dTDP-3,4-diketo-2,6-dideoxy-D-glucose 3-ketoreductase_SpnN dTDP-D-glucose, RfbB(dTDP-D-glucose → dTDP-4-keto-6-deoxy-D-glucose), TylX3(SpnNの1つ前の反応を担うSpnOのhomologue), SpnN, and NADPHをインキュベーションしてできた産物がdTDP-4-keto-2,6-dideoxy-D-glucoseであることをHPLC chromatogram、1H NMR spectrumなどで確認している。NADPHはNADHの2倍速く消費されるので、おそらくNADPH-dependentである。
- cmmUII (Chro_00060, AJ578458 4438-5193, +): putative NDP-hexose C-4 ketoreductase. 2.3 modification addition of sugar moiety
  PMID 15112992: Biosynthesis of the antitumor chromomycin A3 in Streptomyces griseus: analysis of the gene cluster and rational design of novel chromomycin analogs. (Chem Biol. , 2004) Curator's comment: aureolic acid type antitumor drug chromomycin A3の生合成gene clusterの同定論文。 CmmUII : NDP-4-ketoreductase 配列解析から機能推定。 CmmUI と CmmUII はurdamycin D-olivose生合成に関連するUrdRに似ている。 よってchromomycinに含まれるdeoxysugarのうち、D-deoxysugarsのD-olivose and D-oliose生合成に関連すると提唱されている。 D-olivose と D-olioseの違いはこのketoreductaseによってもたらされるであろうC-4 OH基の立体配置。 Related Reference ACC Q9L4S5 NITE Urd_00250 PmId PMID 11094336: The NDP-sugar co-substrate concentration and the enzyme expression level influence the substrate specificity of glycosyltransferases: cloning and characterization of deoxysugar biosynthetic genes of the urdamycin biosynthetic gene cluster. (Chem Biol. , 2000) Curator's comment: Blast 2nd, id52%, 8e-65 Streptomyces fradiae_urdR NDP-hexose 4-ketoreductase UrdR urdamycinは、aglycone + NDP-D-olivose, NDP-L-rhodinose修飾によってA,B,G,M,N,Oと名づけられている。これに含まれるNDP-D-olivose,NDP-L- rhodinose合成系(D-Glc-1-P=>=>)に関与する遺伝子群の実験(gene cloning,mutant作製)。 このurdRは、NDP-D-olivose合成系に関与。 NDP-4-keto-2,6-dideoxy-D-Glc=>NDP-D-olivose urdR mutantがurdamycin M(D-rhodinose含)蓄積することと相同性より機能推測している。
- cmmOI (Chro_00070, AJ578458 5703-8102, +): putative biotin carboxylase/putative oxidoreductase. 5.1 general function
  PMID 15112992: Biosynthesis of the antitumor chromomycin A3 in Streptomyces griseus: analysis of the gene cluster and rational design of novel chromomycin analogs. (Chem Biol. , 2004) Curator's comment: aureolic acid type antitumor drug chromomycin A3の生合成gene clusterの同定論文。 CmmOI : Oxygenase 配列解析から機能推定。 MtmOI oxygenaseと似ている。 N末にbiotin carboxylasesに似た領域がfusionしている。 Related Reference ACC P49787 PmId PMID 7592499: The genes encoding the biotin carboxyl carrier protein and biotin carboxylase subunits of Bacillus subtilis acetyl coenzyme A carboxylase, the first enzyme of fatty acid synthesis. (J Bacteriol. , 1995) Curator's comment: >for N-terminal side Blast id43.82%, 4e-54 B.subtilis_accC1 Biotin carboxylase 1(EC 6.3.4.14) synonym: Acetyl-CoA carboxylase subunit A 1(EC 6.4.1.2) Acetyl-CoA carboxylaseはBiotin carboxylase(BC, accC), carboxyl transferase(CT, accA and accD), biotin carboxyl carrier protein(BCCP, accB)から構成され、ATPを使ってacetyl-CoAをカルボキシル化しmalonyl-CoAを合成する。 accBとaccCをクローニング、シークエンス。 オペロンになっている。 ACC Q70DW2 NITE Resis_00160 PmId PMID 17090047: The boat-shaped polyketide resistoflavin results from re-facial central hydroxylation of the discoid metabolite resistomycin. (J Am Chem Soc. , 2006) Curator's comment: >for C-terminal side Blast id30.18%, 2e-35 Streptomyces resistomycificus_remO RemO protein [DoBISCUIT]resistomycin hydroxylase resistomycin→resistoflavinへの珍しいenantioface-differentiating hydroxylationが、FAD-dependent monooxygenase_RemOによって触媒されるということをvivoとvitroの実験で実証している。 AC
- cmmX (Chro_00080, AJ578458 8182-8610, +): hypothetical protein. 5.4 hypothetical protein
  PMID 15112992: Biosynthesis of the antitumor chromomycin A3 in Streptomyces griseus: analysis of the gene cluster and rational design of novel chromomycin analogs. (Chem Biol. , 2004) Curator's comment: aureolic acid type antitumor drug chromomycin A3の生合成gene clusterの同定論文。 CmmX: Cyclase 配列解析から機能推定。 mithramycin生合成で4th ring閉環に関連するcyclaseであると提唱されているMtmXに似ている。 Related Reference ACC Q2PA04 NITE Stref_00110 PmId PMID 16751529: Isolation, characterization, and heterologous expression of the biosynthesis gene cluster for the antitumor anthracycline steffimycin. (Appl Environ Microbiol. , 2006) Curator's comment: Blast 12th, id47%, 5e-25 Streptomyces steffisburgensis_stfX Cyclase [DoBISCUIT]hypothetical protein StfXはpolyketideの4番目の環化をすると考えられていたが、stfX不活化mutantでも4th ring cyclizationされたcompound 1を検出。 よってこの環化は自発的に発生し、StfXはこの過程を促進するとされている。 ACC Q9ZAT9 NITE Adria_00050 PmId PMID 9864344: Doxorubicin overproduction in Streptomyces peucetius: cloning and characterization of the dnrU ketoreductase and dnrV genes and the doxA cytochrome P-450 hydroxylase gene. (J Bacteriol. , 1999) PMID 10631513: A two-plasmid system for the glycosylation of polyketide antibiotics: bioconversion of epsilon-rhodomycinone to rhodomycin D. (Chem Biol. , 1999) Curator's comment: Blast 14th, id49%, 1e-22, N末70aaほど余る Streptomyces peucetius_dpsH(dnmW) Daunorubicin biosynthesis enzyme [DoBISCUIT]hypothetical protein --- [PMID: 9864344](1999) dpsH::aphII mutantは、有意な量のRHOを蓄積したが、daunorubicin (DNR) or doxorubicin (DXR)はしなかっ
- cmmK (Chro_00090, AJ578458 9959-8691, -): polyketide synthase chain length factor subunit. type II PKS; 1.1 PKS
  domain order (lower case is inactive): CLF
  PMID 15112992: Biosynthesis of the antitumor chromomycin A3 in Streptomyces griseus: analysis of the gene cluster and rational design of novel chromomycin analogs. (Chem Biol. , 2004) Curator's comment: aureolic acid type antitumor drug chromomycin A3の生合成gene clusterの同定論文。 CmmK: KS beta 配列解析から機能推定。 minimal PKSのKS beta subunitであると提唱されている。 KS betaタンパクに見られる保存されたglutamine残基の代わりにglycine残基を含んでいる。 Related Reference ACC Q54496 NITE Nogl_00380 PmId PMID 8668120: A gene cluster involved in nogalamycin biosynthesis from Streptomyces nogalater: sequence analysis and complementation of early-block mutations in the anthracycline pathway. (Mol Gen Genet. , 1996) Curator's comment: Blast 7th, id65%, 1e-139 Streptomyces nogalater_snoa2 Snoa2 [DoBISCUIT]polyketide synthase chain length factor subunit S. nogalaterのanthracycline生合成gene clusterを解析。 11kb領域に11ORFs(snoEDCBA123XYZ)が同定されている。 sno2: CLF aclacinomycin生合成がブロックされたS.galilaeus mutantsの相補によりminimal PKSを確認している。 ACC Q54174 NITE Urd_00130 PmId PMID 7592377: Cloning and characterization of a polyketide synthase gene from Streptomyces fradiae Tu2717, which carries the genes for biosynthesis of the angucycline antibiotic urdamycin A and a gene probably involved in its oxygenation. (J Bacteriol. , 1995) Curator's comment: Blast 12th, id63%, 1e-136 Streptomyces fradiae_urdB Putative chain length determinant urdEFABCDを含むcosmid purd8をS.lividans TK24へ導入すると、urdamycin抵抗性を獲得。 urdamycin産生株S.fradiae Tu2717染色体から、urdE-C末+urdFABを含むfragment g領域を削除するとurdamycin産生不
- cmmP (Chro_00100, AJ578458 11224-9956, -): polyketide synthase beta-ketoacyl synthase subunit. type II PKS; 1.1 PKS
  domain order (lower case is inactive): KS
  PMID 15112992: Biosynthesis of the antitumor chromomycin A3 in Streptomyces griseus: analysis of the gene cluster and rational design of novel chromomycin analogs. (Chem Biol. , 2004) Curator's comment: aureolic acid type antitumor drug chromomycin A3の生合成gene clusterの同定論文。 CmmP: KS alpha 配列解析から機能推定。 minimal PKSのKS alpha subunitであると提唱されている。 Related Reference ACC Q54495 NITE Nogl_00370 PmId PMID 8668120: A gene cluster involved in nogalamycin biosynthesis from Streptomyces nogalater: sequence analysis and complementation of early-block mutations in the anthracycline pathway. (Mol Gen Genet. , 1996) Curator's comment: Blast 3rd, id75%, 0.0 Streptomyces nogalater_snoa1 Snoa1 [DoBISCUIT]polyketide synthase beta-ketoacyl synthase subunit S. nogalaterのanthracycline生合成gene clusterを解析。 11kb領域に11ORFs(snoEDCBA123XYZ)が同定されている。 sno1: KS, AT aclacinomycin生合成がブロックされたS.galilaeus mutantsの相補によりminimal PKSを確認している。 ACC Q54173 NITE Urd_00120 PmId PMID 7592377: Cloning and characterization of a polyketide synthase gene from Streptomyces fradiae Tu2717, which carries the genes for biosynthesis of the angucycline antibiotic urdamycin A and a gene probably involved in its oxygenation. (J Bacteriol. , 1995) Curator's comment: Blast 4th, id76%, 1e-180 Streptomyces fradiae_urdA Putative ketoacyl synthase urdEFABCDを含むcosmid purd8をS.lividans TK24へ導入すると、urdamycin抵抗性を獲得。 urdamycin産生株S.fradiae Tu2717染色体から、urdE-C末+urdFABを含むfragment g領域を削除するとurdamycin産生不可。 AA配列解析で、UrdAはPKS gene clustersのbeta-ketoacyl synthases
- cmmE (Chro_00110, AJ578458 12201-11221, -): putative dTDP-glucose 4,6-dehydratase. D-olivose D-oliose L-chromose; 2.3 modification addition of sugar moiety; EC 4.2.1.46
  PMID 15112992: Biosynthesis of the antitumor chromomycin A3 in Streptomyces griseus: analysis of the gene cluster and rational design of novel chromomycin analogs. (Chem Biol. , 2004) Curator's comment: aureolic acid type antitumor drug chromomycin A3の生合成gene clusterの同定論文。 CmmE: NDP-4,6-dehydratase 配列解析から機能推定。 CmmEはNDP-D-glucose 4,6-dehydratasesに似ている。 chromomycin deoxysugars生合成で共通する2nd stepを触媒すると提唱されている。 Related Reference ACC Q56173 NITE Grana_00110 PmId PMID 7476861: Identification of Streptomyces violaceoruber Tu22 genes involved in the biosynthesis of granaticin. (Mol Gen Genet. , 1995) PMID 9831526: The granaticin biosynthetic gene cluster of Streptomyces violaceoruber Tu22: sequence analysis and expression in a heterologous host. (Chem Biol. , 1998) Curator's comment: Blast 24th, id65%, 1e-112 Streptomyces violaceoruber_graE(gra-orf17) dTDP-glucose 4,6-dehydratase (EC 4.2.1.46) -- [PMID: 7476861](1995) abstract ORF2はstrEに似ている。 E.coliでORF2を発現させると、dTDP-glucose→dTDP-4-keto-6-deoxy-D-glucoseへの変換を触媒することができた(controlの5倍)。 よって、ORF2はdTDP-glucose dehydrataseをコードする。 -- [PMID: 9831526](1998) gra cluster genesのまとめ。renameあり。 ORF2→ORF17 ORF3→ORF16
- cmmD (Chro_00120, AJ578458 13265-12198, -): putative glucose-1-phosphate thymidylyltransferase putative dTDP-glucose synthase. D-olivose D-oliose L-chromose; 2.3 modification addition of sugar moiety; EC 2.7.7.24
  PMID 15112992: Biosynthesis of the antitumor chromomycin A3 in Streptomyces griseus: analysis of the gene cluster and rational design of novel chromomycin analogs. (Chem Biol. , 2004) Curator's comment: aureolic acid type antitumor drug chromomycin A3の生合成gene clusterの同定論文。 CmmD: NDP-glucose-synthase 配列解析から機能推定。 CmmDはNDP-D-glucose synthasesに似ている。 chromomycin deoxysugars生合成の共通する1st stepを触媒すると提唱されている。 Related Reference ACC Q2HR55 NITE Sch475_00270 PmId PMID 18051285: Cloning and expression of glucose-1-phosphate thymidylyltransferase gene (schS6) from Streptomyces sp. SCC-2136. (J Microbiol Biotechnol. , 2007) Curator's comment: Blast 2nd, id58%, 1e-115 Streptomyces sp. SCC 2136_schS6 Putative dNDP-glucose synthetase schS6をE.coliで発現、精製、酵素活性測定。 glucose-1-phosphate thymidylyltransferase活性を示す。 dTTP + alpha-D-glucose-1-phosphate → dTDP-D-glucose + pyrophosphate
- cmmMIII (Chro_00130, AJ578458 13459-14211, +): D-oliose C-4' O-methyltransferase. disaccharide 2nd D-oliose; 2.3 modification addition of sugar moiety; EC 2.1.1.-
  PMID 15112992: Biosynthesis of the antitumor chromomycin A3 in Streptomyces griseus: analysis of the gene cluster and rational design of novel chromomycin analogs. (Chem Biol. , 2004) PMID 15255901: Tailoring modification of deoxysugars during biosynthesis of the antitumour drug chromomycin A by Streptomyces griseus ssp. griseus. (Mol Microbiol. , 2004) Curator's comment: [PMID:15112992](2004) aureolic acid type antitumor drug chromomycin A3の生合成gene clusterの同定論文。 CmmMIII : O-methyltransferase 配列解析から機能推定。 aglyconeに付着された糖をmethyl化するO-methyltransferaseに似ている。 よってCmmMIII は2糖鎖の末端D-olioseの4-O-methylationして4-O-methyl-D-olioseを生成する。 -- [PMID:15255901](2004) cmmMIII不活化mutantはchromomycin非産生。 すべての糖を含むがacylatoionパターンが異なるmethyl化されていない派生体を蓄積。 このうち2つはcmmMIII を発現したS.albusで、chromomycin A2 and A3へと生物変換された。 Related Reference ACC Q9AJU0 NITE Ello_00200 PmId PMID 11376004: Deoxysugar methylation during biosynthesis of the antitumor polyketide elloramycin by Streptomyces olivaceus. Characterization of three methyltransferase genes. (J Biol Chem. , 2001) Curator's comment: Blast 6th, id62%, 7e-81 Streptomyces olivaceus_elmMIII O-methyltransferase III (Rhamnose C4'-methyltransferase) elloramycin aglycone合成cosmid cos16F4からelmMI, elmMII, and elmMIII を同定。 配列解析、DB比較、各geneの異種性発現、vitroでのmethylating activity測定。 これらの結果から、ElmMIII はaglyconeに付着した後の糖の4'-positionでOH基のメチル化をする。 各種糖基質に対する活性の違いから、C2', C3', C4'の順にメチル化されることもわかっている。
- cmmRI (Chro_00140, AJ578458 15225-14323, -): putative transcriptional regulator. SARP family; 4.1 transcriptional regulator
  PMID 15112992: Biosynthesis of the antitumor chromomycin A3 in Streptomyces griseus: analysis of the gene cluster and rational design of novel chromomycin analogs. (Chem Biol. , 2004) Curator's comment: aureolic acid type antitumor drug chromomycin A3の生合成gene clusterの同定論文。 CmmRI : Transcriptional activator 配列解析から機能推定。 SARP familyのtranscriptional activatorsに似ている。 Related Reference ACC Q83X29 PmId PMID 12791134: The large linear plasmid pSLA2-L of Streptomyces rochei has an unusually condensed gene organization for secondary metabolism. (Mol Microbiol. , 2003) PMID 20378964: Regulation of lankamycin biosynthesis in Streptomyces rochei by two SARP genes, srrY and srrZ. (Biosci Biotechnol Biochem. , 2010) Curator's comment: Blast 13th, id46%, 4e-54 Streptomyces rochei_srrY SARP family regulator SrrY --- [PMID: 12791134](2003) ORF75: SARP family regulatory protein Gene disruptionからLankacidin, Lankamycin産生に不可欠と確認。 conserved DNA-binding motifsのalignment fig.あり。 --- [PMID: 20378964](2010) 上記論文と同じ著者ら。 srrY geneはsrrZ mutantで転写されたが、srrZ geneはsrrY mutantで転写されなかった。 SrrY proteinは特異的にsrrZの promoter regionに結合することを確認。 srrZの相補はsrrY mutantにおいてlankamycin産生を回復した。 --->SARP gene srrYはpositive mannerでsecond SARP gene srrZの発現を直接的に制御する。 ACC P25047 NITE Adria_00210 PmId PMID 1729206: Regulation of secondary metabolism in Streptomyces spp. and overproduction of daunorubicin in Streptomyces peucetius. (J Bacteriol. , 1992) PMID 7868593: Functional characterization and transcriptional analysis of the dnrR
- cmmMII (Chro_00150, AJ578458 15688-16716, +): putative C-methyltransferase. 3.2 modification methylation; EC 2.1.1.-
  PMID 15112992: Biosynthesis of the antitumor chromomycin A3 in Streptomyces griseus: analysis of the gene cluster and rational design of novel chromomycin analogs. (Chem Biol. , 2004) Curator's comment: aureolic acid type antitumor drug chromomycin A3の生合成gene clusterの同定論文。 CmmMII : C-methyltransferase 配列解析から機能推定。 4環中間体の9-C-methylationを担うMtmMII に似ている。 mithramycinと同じaglyconeを持つchromomycin生合成でも同じ機能を担うと提唱されている。 おそらくtrisaccharideが形成された後に起こる。 Related Reference ACC Q194P8 NITE Mith_00270 PmId PMID 10652287: Characterization of two polyketide methyltransferases involved in the biosynthesis of the antitumor drug mithramycin by Streptomyces argillaceus. (J Biol Chem. , 2000) PMID 14660589: MtmMII-mediated C-methylation during biosynthesis of the antitumor drug mithramycin is essential for biological activity and DNA-drug interaction. (J Biol Chem. , 2004) Curator's comment: Blast 2nd, id52%, 3e-91 Streptomyces argillaceus_mtmMII C-methyltransferase -- [PMID:10652287](2000) 不活化mutant作成、異種性発現・精製・活性測定により、MtmMI は4-demethylpremithramycinoneの4-O-methylationを、MtmMII は9-demethylpremithramycin A3の9-C-methylationを担うことが実証されている。 -- [PMID:14660589](2004) MtmMII が担う芳香環methyl化と生物学的活性との関連を調査。
- cmmUI (Chro_00160, AJ578458 16725-17474, +): putative NDP-hexose C-4 ketoreductase. 2.3 modification addition of sugar moiety
  PMID 15112992: Biosynthesis of the antitumor chromomycin A3 in Streptomyces griseus: analysis of the gene cluster and rational design of novel chromomycin analogs. (Chem Biol. , 2004) Curator's comment: aureolic acid type antitumor drug chromomycin A3の生合成gene clusterの同定論文。 CmmUI: NDP-4-ketoreductase 配列解析から機能推定。 CmmUI と CmmUII はurdamycin D-olivose生合成に関連するUrdRに似ている。 よってchromomycinに含まれるdeoxysugarのうち、D-deoxysugarsのD-olivose and D-oliose生合成に関連すると提唱されている。 D-olivose と D-olioseの違いはこのketoreductaseによってもたらされるであろうC-4 OH基の立体配置。 Related Reference ACC Q9L4S5 NITE Urd_00250 PmId PMID 11094336: The NDP-sugar co-substrate concentration and the enzyme expression level influence the substrate specificity of glycosyltransferases: cloning and characterization of deoxysugar biosynthetic genes of the urdamycin biosynthetic gene cluster. (Chem Biol. , 2000) Curator's comment: Blast 5th, id51%, 1e-57 Streptomyces fradiae_urdR NDP-hexose 4-ketoreductase UrdR urdamycinは、aglycone + NDP-D-olivose, NDP-L-rhodinose修飾によってA,B,G,M,N,Oと名づけられている。これに含まれるNDP-D-olivose,NDP-L- rhodinose合成系(D-Glc-1-P=>=>)に関与する遺伝子群の実験(gene cloning,mutant作製)。 このurdRは、NDP-D-olivose合成系に関与。 NDP-4-keto-2,6-dideoxy-D-Glc=>NDP-D-olivose urdR mutantがurdamycin M(D-rhodinose含)蓄積することと相同性より機能推測している。
- cmmMI (Chro_00170, AJ578458 17530-18603, +): putative O-methyltransferase. 3.2 modification methylation; EC 2.1.1.-
  PMID 15112992: Biosynthesis of the antitumor chromomycin A3 in Streptomyces griseus: analysis of the gene cluster and rational design of novel chromomycin analogs. (Chem Biol. , 2004) Curator's comment: aureolic acid type antitumor drug chromomycin A3の生合成gene clusterの同定論文。 CmmMI : O-methyltransferase 配列解析から機能推定。 4-demethylpremithramycinoneの4 positionでO-methylationを担うMtmMI に似ている。 mithramycinと同じaglyconeを持つchromomycin生合成でも同じ機能を担うと提唱されている。 Related Reference ACC Q194P7 NITE Mith_00280 PmId PMID 10652287: Characterization of two polyketide methyltransferases involved in the biosynthesis of the antitumor drug mithramycin by Streptomyces argillaceus. (J Biol Chem. , 2000) Curator's comment: Blast 2nd, id50%, 2e-83 Streptomyces argillaceus_mtmMI O-methyltransferase 不活化mutant作成、異種性発現・精製・活性測定により、MtmMI は4-demethylpremithramycinoneの4-O-methylationを、MtmMII は9-demethylpremithramycin A3の9-C-methylationを担うことが実証されている。
- cmmGI (Chro_00180, AJ578458 18623-19804, +): D-oliose glycosyltransferase. disaccharide 2nd D-oliose; 2.3 modification addition of sugar moiety
  PMID 15112992: Biosynthesis of the antitumor chromomycin A3 in Streptomyces griseus: analysis of the gene cluster and rational design of novel chromomycin analogs. (Chem Biol. , 2004) PMID 16391039: Deoxysugar transfer during chromomycin A3 biosynthesis in Streptomyces griseus subsp. griseus: new derivatives with antitumor activity. (Appl Environ Microbiol. , 2006) Curator's comment: [PMID:15112992](2004) aureolic acid type antitumor drug chromomycin A3の生合成gene clusterの同定論文。 CmmGI : Glycosyltransferase -- [PMID:16391039](2006) chromomycin gene clusterにある4つのglycosyltransferase genes (cmmGI, cmmGII, cmmGIII, and cmmGIV)の不活化mutant作製、産物解析。 cmmGII mutantはposition 8でのdisaccharide鎖を欠いた4環化合物産生。 cmmGI mutantはposition 8でのdisaccharide鎖の2つめの糖を欠いた3環化合物を産生。 よって、生合成中間体prechromomycin A3の8 positionへCmmGII が1つめ、CmmGI が2つめのD-oliosyl基を取り込むことによりdisaccharideの形成を担う。
- cmmOIV (Chro_00190, AJ578458 19818-21338, +): Baeyer-Villiger monooxygenase. ring opening; 3.3 modification reduction
  PMID 15112992: Biosynthesis of the antitumor chromomycin A3 in Streptomyces griseus: analysis of the gene cluster and rational design of novel chromomycin analogs. (Chem Biol. , 2004) PMID 21244022: Characterization of the terminal activation step catalyzed by oxygenase CmmOIV of the chromomycin biosynthetic pathway from Streptomyces griseus. (Biochemistry. , 2011) Curator's comment: [PMID:15112992](2004) aureolic acid type antitumor drug chromomycin A3の生合成gene clusterの同定論文。 CmmOIV: Oxygenase 配列解析から機能推定。 Baeyer-Villiger oxidationによりpremithramycin Bの4th ring開環に関与するMtmOIVに似ている。 -- [PMID:21244022](2011) CmmOIV不活化mutantを作成、産物解析。 産物はすべて4環のprechromomycin-typeの化合物。 その中には糖が完全に修飾されたprechromomycinもあり。 CmmOIVを精製、分離して、MtmOIVと同様に2量体であることを確認。 mutant産物を基質として、CmmOIVのSteady-State Kinetics parameters測定。 糖が完全に修飾され、アセチル基を2つとも持つ化合物が基質として最も酵素効率が良い。 両アセチル基がCmmOIVの完全な酵素活性に必要であり、ひとつのアセチル基の損失でも代謝回転速度にnegativeに影響する。 よって、糖の修飾はすべてCmmOIV反応より先に起こると示唆される。 Related Reference ACC Q194P4 NITE Mith_00310 PmId PMID 9889148: Oxidative cleavage of premithramycin B is one of the last steps in the biosynthesis of the antitumor drug mithramycin. (Chem Biol. , 1999) PMID 11853433: Ketopremithramycins and ketomithramycins, four new aureolic acid-type compounds obtained upon inactivation of two genes involved in the biosynthesis of the deoxysugar moieties of the antitumor drug mithramycin by Streptomyces argillaceus, reveal novel insights into post-PKS tailoring steps of the mithramycin biosynthetic pathway. (J Am Chem S